MNXR109649: R05515

Reaction: NADH (MNXM10) + H(+) (MNXM1) + streptomycin 6-phosphate (MNXM2286) = dihydrostreptomycin 6-phosphate (MNXM2517) + NAD(+) (MNXM8)
Mass and charge balanced.
Compounds:
- NADH (MNXM10; chebi:57945), C21H27N7O14P2, charge -2, SMILES NC(=O)C1=CN([C@@H]2O[C@H](COP(=O)([O-])OP(=O)([O-])OC[C@H]3O[C@@H](N4C=NC5=C4N=CN=C5N)[C@H](O)[C@@H]3O)[C@@H](O)[C@H]2O)C=CC1
- H(+) (MNXM1; mnx:PROTON), H, charge 1, SMILES [H+]
- streptomycin 6-phosphate (MNXM2286; chebi:57787), C21H41N7O15P, charge 1, SMILES C[NH2+][C@@H]1[C@H](O[C@H]2[C@H](O[C@H]3[C@H](O)[C@@H](OP(=O)([O-])[O-])[C@H](NC(N)=[NH2+])[C@@H](O)[C@@H]3NC(N)=[NH2+])O[C@@H](C)[C@]2(O)C=O)O[C@@H](CO)[C@H](O)[C@H]1O
- dihydrostreptomycin 6-phosphate (MNXM2517; chebi:57797), C21H43N7O15P, charge 1, SMILES C[NH2+][C@@H]1[C@H](O[C@H]2[C@H](O[C@H]3[C@H](O)[C@@H](OP(=O)([O-])[O-])[C@H](NC(N)=[NH2+])[C@@H](O)[C@@H]3NC(N)=[NH2+])O[C@@H](C)[C@]2(O)CO)O[C@@H](CO)[C@H](O)[C@H]1O
- NAD(+) (MNXM8; chebi:57540), C21H26N7O14P2, charge -1, SMILES NC(=O)C1=CC=C[N+]([C@@H]2O[C@H](COP(=O)([O-])OP(=O)([O-])OC[C@H]3O[C@@H](N4C=NC5=C4N=CN=C5N)[C@H](O)[C@@H]3O)[C@@H](O)[C@H]2O)=C1

The same reaction in each source database:
- KEGG R05515: Streptomycin 6-phosphate + NADH + H+ <=> Dihydrostreptomycin 6-phosphate + NAD+
- ModelSEED rxn03804 (R05515): NADH + H+ + Streptomycin 6-phosphate = NAD + Dihydrostreptomycin 6-phosphate
